Class: protein

Ligands:
WM382 (inhibition; pKi 10.5; plasmodium falciparum; PMID 32109369)
WM382 (pEC50 9.2; plasmodium falciparum k1; PMID 32109369)
WM382 (pEC50 9.6; plasmodium falciparum dd2; PMID 32109369)
WM382 (plasmodium falciparum; Oocyst count: potent inhibition of oocyst development; PMID 32109369)
WM382 (pEC50 9.7; plasmodium knowlesi; SYBR Green assay; PMID 32109369)
WM382 (pEC50 9.2; plasmodium falciparum 3d7; Results are for R-WM382; PMID 32109369)
compound 14a [WO2021155612A1] (pEC50 9.7; plasmodium falciparum; Parasite lactate dehydrogenase (pLDH ) assay following 72 hours in culture)
compound 49c [PMID: 29074775] (pIC50 9.2; plasmodium falciparum nf54; [3H]-hypoxanthine incorporation following 72 h incubation; PMID 23260352)
compound 49c [PMID: 29074775] (pIC50 6.3; plasmodium falciparum nf54; [3H]-hypoxanthine incorporation following 24 h incubation; PMID 23260352)

Target: Plasmodium falciparum plasmepsin X
Family: Peptidases and proteinases (Plasmodium spp.)